# NAP1L3 (nucleosome assembly protein 1 like 3)

Organism: Homo sapiens
Source: CollecTRI2
Regulator class: candidate transcription cofactor
Content: signed links from curated resources and from text mining of abstracts (ExTRI2); counts in brackets are statements of an increase or a decrease

Repressed targets (2):
- HOXA3 (homeobox A3): ExTRI2; PMID 30046127
- HOXA5 (homeobox A5): ExTRI2; PMID 30046127
